Monoammonium glycyrrhizinate (JAN)
KEGG drug D04987
Also called: Ammonium glycyrrhizate (NF); Glycyron No.1 (TN)

[Properties]
  Formula: C42H62O16. NH3
  Exact mass: 839.4303
  Mol weight: 839.96

[Efficacy]
  Anti-inflammatory

[Targets]
  HSD11B1

[Pathways of the targets]
  Steroid hormone biosynthesis (hsa00140)

[Classification]
  Risk category of Japanese OTC drugs > Third-class OTC drugs > Inorganic and organic chemicals > Glycyrrhizin
  Target-based classification of drugs > Enzymes > Oxidoreductases (EC1) > Dehydrogenases > HSD11B1

[Comment]
  Component of Glycyron (TN), Stronger neo minophagen C (TN)
  Same as: C18610
  Chemical structure group: DG03217
  Product (mixture): D04990<JP> D04993<JP>

[Cross-references]
  CAS: 53956-04-0
  PubChem: 47206717
  ChEBI: 81864
  LigandBox: D04987
  NIKKAJI: J281.050F
